SIVA1: innate immunity interactions
Curated in InnateDB. Organism: Homo sapiens.

- APP interacts with SIVA1 (physical association). protein array, PMID 21832049
- MEFV physically interacts with SIVA1 (physical interaction; MEFV dna). anti tag coimmunoprecipitation, embryonic kidney cell line, PMID 18330885; two hybrid, PMID 18330885
- SIVA1 interacts with MAP3K7 (physical association). coimmunoprecipitation, T cell, T-lymphocyte cell line, PMID 19584092; affinity chromatography technology, PMID 19584092
- SIVA1 interacts with XIAP (physical association). two hybrid, PMID 19584092; anti tag coimmunoprecipitation, epithelial cell, embryonic kidney cell line, PMID 19584092; coimmunoprecipitation, epithelial cell, colorectal adenocarcinoma cell line, PMID 19584092; affinity chromatography technology, PMID 19584092; affinity chromatography technology, PMID 22343716